Organism: Chromobacterium violaceum (strain ATCC 12472 / DSM 30191 / JCM 1249 / CCUG 213 / NBRC 12614 / NCIMB 9131 / NCTC 9757 / MK)

Sub-pathway: sulfite from sulfate
Step 1 of 3: Sulfate adenylyltransferase subunit 2, gene cysD (CV_2306), UniProt Q7NVN6, EC 2.7.7.4
  sulfate + ATP + H(+) = adenosine 5'-phosphosulfate + diphosphate [RHEA:18133]
  Evidence for the pathway: by sequence model
Step 1 of 3: Sulfate adenylyltransferase subunit 1, gene cysN (CV_2307), UniProt Q7NVN5, EC 2.7.7.4
  sulfate + ATP + H(+) = adenosine 5'-phosphosulfate + diphosphate [RHEA:18133]
  Function: With CysD forms the ATP sulfurylase (ATPS) that catalyzes the adenylation of sulfate producing adenosine 5'-phosphosulfate (APS) and diphosphate, the first enzymatic step in sulfur assimilation pathway. APS synthesis involves the formation of a high-energy phosphoric-sulfuric acid anhydride bond driven by GTP hydrolysis by CysN coupled to ATP hydrolysis by CysD.
  Evidence for the pathway: by sequence model

Pathway: hydrogen sulfide biosynthesis (sulfur metabolism) in Chromobacterium violaceum (strain ATCC 12472 / DSM 30191 / JCM 1249 / CCUG 213 / NBRC 12614 / NCIMB 9131 / NCTC 9757 / MK).
